# Lecimibide (USAN)
KEGG drug D03735

[Properties]
* Formula: C34H40F2N4OS
* Exact mass: 590.2891
* Mol weight: 590.77

[Efficacy]
* Antihyperlipidemic, Cholesterol acyltransferase (ACAT) inhibitor

[Targets]
* SOAT

[Pathways of the targets]
* Steroid biosynthesis (hsa00100)
* Cholesterol metabolism (hsa04979)

[Classification]
* Target-based classification of drugs > Enzymes > Transferases (EC2) > Acyltransferases > SOAT

[Cross-references]
* CAS: 130804-35-2
* PubChem: 17397824
* LigandBox: D03735
* NIKKAJI: J602.779B
